multiple sugar transport system ATP-binding protein
KEGG ortholog K10111
Symbol: malK, mtlK, thuK
EC: 7.5.2.-

[Pathways]
- ABC transporters (map02010)

[Functional classification]
- KEGG Orthology (KO) > Brite Hierarchies > Protein families: signaling and cellular processes > Transporters
- Transporters > ABC transporters, prokaryotic type > Saccharide, polyol, and lipid transporters > Maltose/maltodextrin transporter
- Transporters > ABC transporters, prokaryotic type > Saccharide, polyol, and lipid transporters > Arabinogalactan oligomer/maltooligosaccharide transport system
- Transporters > ABC transporters, prokaryotic type > Saccharide, polyol, and lipid transporters > Trehalose/maltose transporter
- Transporters > ABC transporters, prokaryotic type > Saccharide, polyol, and lipid transporters > Putative sorbitol/mannitol transporter
- Transporters > ABC transporters, prokaryotic type > Saccharide, polyol, and lipid transporters > Putative multiple sugar transporter

[Genes in model organisms]
- Escherichia coli K-12 MG1655: malK
- Pseudomonas aeruginosa PAO1: PA2341

[Cross-references]
- COG: COG3839
- TC: 3.A.1.1

[References]
- Schneider E. ABC transporters catalyzing carbohydrate uptake. Res Microbiol 152:303-10 (2001) doi:10.1016/S0923-2508(01)01201-3
- Bedouelle H and Hofnung M. A DNA sequence containing the control regions of the malEFG and malK-lamB operons in Escherichia coli K12. Mol Gen Genet 185:82-7 (1982) PMID:6283312
- Schneider E et al. Completion of the nucleotide sequence of the 'maltose B' region in Salmonella typhimurium: the high conservation of the malM gene suggests a selected physiological role for its product. Biochim Biophys Acta 1129:223-7 (1992) PMID:1730061
- Gilson E et al. malM, a new gene of the maltose regulon in Escherichia coli K12. I. malM is the last gene of the malK-lamB operon and encodes a periplasmic protein. J Mol Biol 191:303-11 (1986) PMID:2434655
- Szmelcman S et al. Maltose transport in Escherichia coli K12. A comparison of transport kinetics in wild-type and lambda-resistant mutants as measured by fluorescence quenching. Eur J Biochem 65:13-9 (1976) PMID:776623
- Stein MA et al. Cloning, nucleotide sequence, and overexpression of smoS, a component of a novel operon encoding an ABC transporter and polyol dehydrogenases of Rhodobacter sphaeroides Si4. J Bacteriol 179:6335-40 (1997) PMID:9335280 [smoK, mtlK]
- Jensen JB et al. Redundancy in periplasmic binding protein-dependent transport systems for trehalose, sucrose, and maltose in Sinorhizobium meliloti. J Bacteriol 184:2978-86 (2002) PMID:12003938 [thuK]
